Schematic model showing phenotypic rescue of HGPS cells through pharmacological modulation of CRM1-mediated nuclear export signaling
Nuclear protein export pathway in aging therapeutics. Bulmaro Cisneros, et al. Aging (Albany NY). 2020 Mar 31;12(6):4682-4684. PMC7138584, F1

Schematic model showing phenotypic rescue of HGPS cells through pharmacological modulation of CRM1-mediated nuclear export signaling. (Normal) CRM1 in complex with Ran-GTP drives the export of proteins from the nucleus (Nu) to the cytoplasm (Cyt) across the nuclear pore complex (NPC), via recognition of a nuclear export signal on the cargo molecules, maintaining thereby a balanced partition of proteins between these cellular compartments. INM, inner nuclear membrane; ONM, outer nuclear membrane; ER endoplasmic reticulum. (HGPS) HGPS cells exhibit exacerbated nuclear protein export activity due to progerin-driven CRM1 overexpression, which in turn provokes the appearance of cellular marks of aging, including mitochondrial dysfunction, the loss of heterochromatin, decreased lamin B1 levels, nucleolar expansion and aberrant nuclear morphology. (HGPS+LMB) Mitigation of CRM1 activity by treatment of HGPS cells with specific CRM1 inhibitor (LMB) alleviates all aforementioned aging marks, by restoring proper nuclear-cytoplasmic distribution of proteins.

Possible Homo sapiens genes, matched automatically to the figure's text: XPO1
